Crespo2012 - Kinetics of Amyloid Fibril Formation (BioModels BIOMD0000000531)

Organism: Homo sapiens
Publication: PMID 22767606
Annotated as: GO:1990000, GO:0070841

Crespo2012 - Kinetics of Amyloid Fibril Formation
This model is described in the article:
A generic crystallization-like model that describes the kinetics of amyloid fibril formation.
Crespo R, Rocha FA, Damas AM, Martins PM.
J. Biol. Chem. 2012 Aug; 287(36): 30585-30594
Abstract:
Associated with neurodegenerative disorders such as Alzheimer, Parkinson, or prion diseases, the conversion of soluble proteins into amyloid fibrils remains poorly understood. Extensive "in vitro" measurements of protein aggregation kinetics have been reported, but no consensus mechanism has emerged until now. This contribution aims at overcoming this gap by proposing a theoretically consistent crystallization-like model (CLM) that is able to describe the classic types of amyloid fibrillization kinetics identified in our literature survey. Amyloid conversion represented as a function of time is shown to follow different curve shapes, ranging from sigmoidal to hyperbolic, according to the relative importance of the nucleation and growth steps. Using the CLM, apparently unrelated data are deconvoluted into generic mechanistic information integrating the combined influence of seeding, nucleation, growth, and fibril breakage events. It is notable that this complex assembly of interdependent events is ultimately reduced to a mathematically simple model, whose two parameters can be determined by little more than visual inspection. The good fitting results obtained for all cases confirm the CLM as a good approximation to the generalized underlying principle governing amyloid fibrillization. A perspective is presented on possible applications of the CLM during the development of new targets for amyloid disease therapeutics.

Compartments: Cell (size 1) BTO:0000142

Species
- alpha: initial 0; fixed; CHEBI:60425

Rules and equations
- kat50 = ln(1 / kb + 1)
- v50t50 = 1 / 4 * (kb + 1) * ln(1 / kb + 1)
- alpha = 1 - 1 / (kb * (exp(Ka * time) - 1) + 1)

Parameters
Ka = 1.44; kb = 1.6e-10